MAPK signaling pathway
Transcriptome Analysis and Discovery of Genes Involved in Immune Pathways from Coelomocytes of Sea Cucumber (Apostichopus japonicus) after Vibrio splendidus Challenge. Qiong Gao, et al. Int J Mol Sci. 2015 Jul;16(7):16347-16377. PMC4519954, Figure 10

MAPK signaling pathway. Red boxes represent up-regulated genes, and green boxes represent down-regulated genes.

Possible Homo sapiens genes, matched automatically to the figure's text: DAO, GRB2, SRF, MOS, FLNA, JUN, ATF2, FAS, DAXX, MAX, CD14, TAB2, TRAF6, ECSIT
